Oncogenic MAPK signaling

Organism: Homo sapiens
Source: Reactome R-HSA-6802957

The importance of the RAS/RAF/MAPK cascade in regulating cellular proliferation, differentiation and survival is highlighted by the fact that components of the pathway are mutated with high frequency in a large number of human cancers. Activating mutations in RAS are found in approximately one third of human cancers, while ~8% of tumors express an activated form of BRAF. RAS pathway activation is also achieved in a smaller subset of cancers by loss-of-function mutations in negative regulators of RAS signaling, such as the RAS GAP NF1(reviewed in Prior et al, 2012; Pylayeva-Gupta et al, 2011; Stephen et al, 2014; Lavoie and Therrien, 2015; Lito et al, 2013; Samatar and Poulikakos, 2014; Maertens and Cichowski, 2014).
References, PMID: 24202393, 21993244, 25907612, 25435214, 24814062, 22589270, 24651010

Part of: Diseases of signal transduction by growth factor receptors and second messengers
Sub-pathways:
- Signaling by MAPK mutants
- Signaling by MAP2K mutants
- Paradoxical activation of RAF signaling by kinase inactive BRAF
- Signaling by moderate kinase activity BRAF mutants
- Signaling by BRAF and RAF1 fusions
- Signaling by RAF1 mutants
- Signaling by MRAS-complex mutants
- Signaling by high-kinase activity BRAF mutants
- Signaling by RAS mutants
- RAS signaling downstream of NF1 loss-of-function variants

Participating genes (sub-pathways included) (80): AGGF1, AGK, AGTRAP, AKAP9, AP3B1, APBB1IP, ARAF, ARRB1, ARRB2, ATG7, BCL2L11, BRAF, BRAP, CALM1, CAMK2A, CAMK2B, CAMK2D, CAMK2G, CLCN6, CNKSR1, CNKSR2, CSK, DUSP10, DUSP16, DUSP6, DUSP7, DUSP8, DUSP9, ESRP1, FAM114A2, FAM131B, FGA, FGB, FGG, FN1, FXR1, HRAS, IQGAP1, ITGA2B, ITGB3, JAK2, KDM7A, KIAA1549, KRAS, KSR1, KSR2, LMNA, MAP2K1, MAP2K2, MAP3K11, MAPK1, MAPK3, MARK3, MPRIP, MRAS, NF1, NRAS, PAPSS1, PEBP1, PHB1, PPP1CB, PPP1CC, QKI, RAF1, RAP1A, RAP1B, SHOC2, SND1, SPRED1, SPRED2, SPRED3, SRC, TENT4A, TLN1, TRAK1, TRIM24, VCL, VWF, YWHAB, ZC3HAV1